Reaction: PMF [side 1] + Gly asn L [side 1] = PMF [side 2] + Gly asn L [side 2]
Mass and charge balanced. Transport between compartments.
Compounds:
- PMF (MNXM01; mnx:PMF), H, charge 1, SMILES [H+]
- Gly asn L (MNXM8664; biggM:gly_asn__L)

The same reaction in each source database:
- ModelSEED: H+ [outside] + gly-asn-L [outside] = H+ [inside] + gly-asn-L [inside]

Names: gly-asn-L transport via proton symport

Source identifiers: ModelSEED rxn12542
MetaNetX MNXR137064
